D-glycero-alpha-D-galacto-heptose 1-phosphate (cpd45640) in ModelSEED biochemistry

formula C7H13O10P, charge -2, mass 288.147; SMILES O=P([O-])([O-])O[C@H]1O[C@H]([C@H](O)CO)[C@H](O)[C@H](O)[C@H]1O; InChIKey KMEJCSKJXSBBAN-IPQSZEQASA-L

MetaCyc CPD-25596

Formed in:
- H2O + D-glycero-alpha-D-galacto-heptose 1,7-bisphosphate <=> Phosphate + D-glycero-alpha-D-galacto-heptose 1-phosphate (rxn58023)
Consumed in:
- ATP + H+ + D-glycero-alpha-D-galacto-heptose 1-phosphate <=> PPi + ADP-D-glycero-alpha-D-galacto-heptose (rxn60494)